PPZ2, Ppz2p (Saccharomyces cerevisiae S288c)

Lipid-related gene in the LIPID MAPS Proteome Database (LMP007141). Gene ID 852046. UniProt P33329.

Synonyms: -
EC Number: 3.1.3.16;
Catalytic Activity: [a protein]-serine/threonine phosphate + H(2)O = [a protein]-serine/threonine + phosphate.
Cofactor: Name=Mn(2+); Xref=ChEBI:CHEBI:29035; Evidence={ECO:0000250}; Note=Binds 2 manganese ions per subunit. {ECO:0000250};
Cofactor: Name=Mn(2+); Xref=ChEBI:CHEBI:29035; Evidence= ; Note=Binds 2 manganese ions per subunit. ;
Function: Essential for the maintenance of cell size and integrity in response to osmotic stress.
Similarity: Belongs to the PPP phosphatase family. PP-Z subfamily
Similarity: Belongs to the PPP phosphatase family. PP-Z subfamily. {ECO:0000305}.
KEGG pathways: Meiosis - yeast; mRNA surveillance pathway
GO function: cofactor binding (IEA); magnesium-dependent protein serine/threonine phosphatase activity (IEA); metal ion binding (IEA); protein serine/threonine phosphatase activity (ISS)
GO process: cellular sodium ion homeostasis (IMP); dephosphorylation (ISS)
Domains: Calcineurin-like phosphoesterase domain, apaH type; Metallo-dependent phosphatase-like; PPPtase_PPZ; Serine/threonine-specific protein phosphatase/bis(5-nucleosyl)-tetraphosphatase